Organism: Homo sapiens
Source: miRTarBase
Content: experimentally tested microRNA to target interactions; genes are those of the organism named

Weak evidence from HITS-CLIP, PMID 19536157 (16):
ACOT2, C6orf89, CDCA4, FAM163A, FSCN1, HRNR, INF2, ITPA, LCE1A, MRGPRF, NSG1, SAMD4A, SIT1, SNRPD1, TMEM151B, VPS18

Weak evidence from HITS-CLIP, PMID 23313552 (2):
CTNNBIP1 AAR2

Weak evidence from HITS-CLIP, PMID 23824327 (20):
- CCDC85C (coiled-coil domain containing 85C)
- FMC1-LUC7L2 (FMC1-LUC7L2 readthrough)
- GRK4 (G protein-coupled receptor kinase 4)
- KLHL3 (kelch like family member 3)
- LUC7L2 (LUC7 like 2, pre-mRNA splicing factor)
- MAPKBP1 (mitogen-activated protein kinase binding protein 1)
- OXSR1 (oxidative stress responsive kinase 1)
- PCDHA6 (protocadherin alpha 6)
- QRSL1 (glutaminyl-tRNA amidotransferase subunit QRSL1)
- RSKR (ribosomal protein S6 kinase related)
- SLC35E4 (solute carrier family 35 member E4)
- SPNS2 (SPNS lysolipid transporter 2, sphingosine-1-phosphate)
- SRCIN1 (SRC kinase signaling inhibitor 1)
- SSTR3 (somatostatin receptor 3)
- TMEM178B (transmembrane protein 178B)
- TNFRSF13C (TNF receptor superfamily member 13C)
- TTYH3 (tweety family member 3)
- WIPF3 (WAS/WASL interacting protein family member 3)
- ZDHHC5 (zDHHC palmitoyltransferase 5)
- ZNF417 (zinc finger protein 417)

Weak evidence from HITS-CLIP, PMID 27418678 (1):
- EHD2 (EH domain containing 2)

Weak evidence from PAR-CLIP, PMID 20371350 (4):
BTN2A2 EFEMP2 HES6 SAMD4B

Weak evidence from PAR-CLIP, PMID 21572407 (3):
RAB34, ORC4, BAZ2A

Weak evidence from PAR-CLIP, PMID 22012620 (6):
- SFT2D2 (SFT2 domain containing 2)
- FRK (fyn related Src family tyrosine kinase)
- FGD6 (FYVE, RhoGEF and PH domain containing 6)
- NONO (non-POU domain containing octamer binding)
- ARHGAP1 (Rho GTPase activating protein 1)
- MARCHF4 (membrane associated ring-CH-type finger 4)

Weak evidence from PAR-CLIP, PMID 22291592 (2):
- BAIAP3 (BAI1 associated protein 3)
- TNFAIP2 (TNF alpha induced protein 2)

Weak evidence from PAR-CLIP, PMID 23446348 (2):
E2F1, RPL18

Weak evidence from PAR-CLIP, PMID 23592263 (24):
ATG7, CCL11, CTDNEP1, DCAF7, DNLZ, EXT2, GJB1, KHSRP, KLF13, LPAR2, LRP10, LSP1, NCS1, NLGN2, PNPLA6, PNRC1, SCD, SND1, SRSF1, STAT3, TAGLN2, WDR81, WNT7B, ZNF8

Weak evidence from PAR-CLIP, PMID 24398324 (4):
ZFP36L1, GIGYF1, BTG2, VAV3

Weak evidence from PAR-CLIP, PMID 26701625 (31):
- NRBP1 (nuclear receptor binding protein 1)
- SBK1 (SH3 domain binding kinase 1)
- MAFG (MAF bZIP transcription factor G)
- SURF4 (surfeit 4)
- PTGES2 (prostaglandin E synthase 2)
- CASTOR2 (cytosolic arginine sensor for mTORC1 subunit 2)
- MAZ (MYC associated zinc finger protein)
- CDR2L (cerebellar degeneration related protein 2 like)
- G6PD (glucose-6-phosphate dehydrogenase)
- BRD2 (bromodomain containing 2)
- RNH1 (ribonuclease/angiogenin inhibitor 1)
- TMX2 (thioredoxin related transmembrane protein 2)
- FZR1 (fizzy and cell division cycle 20 related 1)
- RAB43 (RAB43, member RAS oncogene family)
- RPL13A (ribosomal protein L13a)
- CAPS (calcyphosine)
- ISY1-RAB43 (ISY1-RAB43 readthrough)
- SBNO1 (strawberry notch homolog 1)
- KLHL21 (kelch like family member 21)
- WDR45B (WD repeat domain 45B)
- SETD1B (SET domain containing 1B, histone lysine methyltransferase)
- SOWAHC (sosondowah ankyrin repeat domain family member C)
- SLC25A22 (solute carrier family 25 member 22)
- RANGAP1 (Ran GTPase activating protein 1)
- BCL2L1 (BCL2 like 1)
- TRAPPC10 (trafficking protein particle complex subunit 10)
- LGALS3BP (galectin 3 binding protein)
- COLGALT1 (collagen beta(1-O)galactosyltransferase 1)
- CELF1 (CUGBP Elav-like family member 1)
- SEC22C (SEC22 homolog C, vesicle trafficking protein)
- CNOT12 (CCR4-NOT transcription complex subunit 12)

Weak evidence from PAR-CLIP, PMID 27292025 (10):
- EIF5AL1 (eukaryotic translation initiation factor 5A like 1)
- POTEM (POTE ankyrin domain family member M)
- ABCG4 (ATP binding cassette subfamily G member 4)
- IGSF8 (immunoglobulin superfamily member 8)
- TAPBP (TAP binding protein)
- NFIX (nuclear factor I X)
- POTEG (POTE ankyrin domain family member G)
- RPL41 (ribosomal protein L41)
- COX8A (cytochrome c oxidase subunit 8A)
- RHOF (ras homolog family member F, filopodia associated)

microRNA: hsa-miR-4685-5p
